Reactions and enzymes of one metabolic pathway
- indole-3-acetate O-methyltransferase (EC 2.1.1.278) [Arabidopsis thaliana IAMT1]; juvenile hormone-III synthase (EC 2.1.1.325) [Arabidopsis thaliana FAMT]: S-adenosyl-L-methionine + (2E,6E)-farnesoate = S-adenosyl-L-homocysteine + methyl (2E,6E)-farnesoate
   note: natural substrates
   ids: KEGG R08147; MetaCyc RXN-11587; BRENDA BR51662
- phosphatidylglycerophosphatase (EC 3.1.3.27) [Homo sapiens PTPMT1; Mus musculus Ptpmt1; Saccharomyces cerevisiae S288C GEP4; Escherichia coli K-12 pgpA, pgpB, pgpC; Arabidopsis thaliana PGPP1, PTPMT1, PTPMT2; Bacillus subtilis subsp. subtilis str. 168 pgpB, pgpP]; undecaprenyl-diphosphate phosphatase (EC 3.6.1.27) [Escherichia coli K-12 pgpB, uppP, ybjG; Bacillus subtilis subsp. subtilis str. 168 bcrC, uppP]; geranyl diphosphate phosphohydrolase (EC 3.6.1.68) [Homo sapiens NUDT15, NUDT18, PLPP6; Mus musculus Nudt15, Nudt18, Plpp6]: farnesyl diphosphate + H2O = farnesyl phosphate + phosphate
   note: natural substrates
   ids: MetaCyc RXN-11776; BRENDA BS397155
- methyl farnesoate epoxidase (EC 1.14.14.127): methyl (2E,6E)-farnesoate + dioxygen + reduced [NADPH-hemoprotein reductase] = juvenile hormone III + oxidized [NADPH-hemoprotein reductase] + H2O
   note: natural substrates, generic, protein
   ids: MetaCyc RXN-11621
-  (EC 3.1.3): (2E,6E)-farnesyl phosphate + H2O = (2E,6E)-farnesol + phosphate
   note: natural substrates
   ids: MetaCyc RXN-11777
- aldose reductase (EC 1.1.1.21) [Homo sapiens AKR1B1; Mus musculus Akr1b7, Akr1b8, Akr1b1; Saccharomyces cerevisiae S288C GRE3]; farnesol dehydrogenase (NADP+) (EC 1.1.1.216) [Homo sapiens AKR1B15]: (2E,6E)-farnesol + NADP+ = (2E,6E)-farnesal + NADPH + H+
   note: natural substrates
   ids: KEGG R03264; MetaCyc FARNESOL-DEHYDROGENASE-RXN; BRENDA BR33672
- aldehyde dehydrogenase (NAD+) (EC 1.2.1.3) [Homo sapiens ALDH1A1, ALDH1B1, ALDH3A2, ALDH3B2, ALDH7A1, ALDH9A1, ALDH2; Mus musculus Aldh1a1, Aldh1a7, Aldh1b1, Aldh3a2, Aldh3b2, Aldh3b3, Aldh7a1, Aldh9a1, Aldh2; Saccharomyces cerevisiae S288C ALD2, ALD3, HFD1; Arabidopsis thaliana ALDH22A1, ALDH2B4, ALDH2B7, ALDH2C4, ALDH3F1, ALDH3H1, ALDH3I1, ALDH7B4; Bacillus subtilis subsp. subtilis str. 168 ywdH, aldX, dhaS, aldY]; long-chain-aldehyde dehydrogenase (EC 1.2.1.48) [Homo sapiens ALDH3B1, ALDH3B2; Mus musculus Aldh3b1, Aldh3b2]; farnesal dehydrogenase (EC 1.2.1.94) [Homo sapiens ALDH3A2; Mus musculus Aldh3a2]: (2E,6E)-farnesal + NAD+ + H2O = (2E,6E)-farnesoate + NADH + 2 H+
   note: farnesal dehydrogenase; natural substrates
   ids: KEGG R08146; MetaCyc RXN-11619; BRENDA BR49963
Gene names in square brackets are Swiss-Prot proteins with that EC number.

Pathway: juvenile hormone III biosynthesis I (MetaCyc pathway; reactions matched in BKMS-react)